(CH3)2NH (cpd00425) in ModelSEED biochemistry

formula C2H8N, charge 1, mass 46.0; SMILES C[NH2+]C; InChIKey ROSDSFDQCJNGOL-UHFFFAOYSA-O

Synonyms: Dimethylamine; N-methylmethanaminium; dimethylamine; dimethylaminium cation; dimethylazanium; {CH3}2NH2

KEGG C00543; MetaCyc DIMETHYLAMINE; ChEBI 58040; BiGG dma

Formed in:
- H2O + DMF => Formate + (CH3)2NH (rxn01817, EC 3.5.1.56)
- H+ + (CH3)3NO => Formaldehyde + (CH3)2NH (rxn01818, EC 4.1.2.32)
- H2O + NG,NG-Dimethyl-L-arginine => Citrulline + (CH3)2NH (rxn01819, EC 3.5.3.18)
- H2O + (CH3)3N + Electron-transferring flavoprotein <=> Formaldehyde + (CH3)2NH + Reduced electron-transferring flavoprotein (rxn06177, EC 1.5.8.2)
- H+ [outside] + (CH3)2NH [outside] <=> H+ [inside] + (CH3)2NH [inside] (rxn10497)
- (CH3)3N + CoM <=> (CH3)2NH + Methyl CoM (rxn10613, EC 2.1.1.-)
- H2O + O2 + Citalopram <=> H2O2 + (CH3)2NH + Citalopram aldehyde (rxn12038, EC 1.4.3.4)
- H2O + (CH3)3N + ETF-Oxidized <=> Formaldehyde + (CH3)2NH + ETF-Reduced (rxn17253, EC 1.5.8.2)
- H+ + (CH3)3N + MttC-Proteins <=> (CH3)2NH + Methylated-MttC-Proteins (rxn24612, EC 2.1.1.250)
- (CH3)2NH [inside] <=> (CH3)2NH [outside] (rxn33011)
- H2O + (CH3)3N + Oxidized-Flavoproteins <=> Formaldehyde + 2 H+ + (CH3)2NH + Reduced electron-transferring flavoprotein (rxn33163, EC 1.5.8.2)
- H+ + (CH3)3N + Corrinoid <=> (CH3)2NH + Methylcorrinoid (rxn39970)
- H+ + (CH3)3N + MttC-Proteins <=> (CH3)2NH (rxn45673, EC 2.1.1.250)
- H2O + H+ + (CH3)3N + oxidized [electron-transfer flavoprotein] <=> Formaldehyde + (CH3)2NH + Reduced electron-transferring flavoprotein (rxn48716)
- H+ + (CH3)3N + Co(I)-[trimethylamine-specific corrinoid protein] <=> (CH3)2NH + methyl-Co(III)-[trimethylamine-specific corrinoid protein] (rxn50961)
- H2O + H+ + Fenuron => CO2 + Aniline + (CH3)2NH (rxn57112)
- H2O + H+ + Fluometuron => CO2 + (CH3)2NH + 3-(trifluoromethyl)aniline (rxn58942)
- H2O + H+ + Chlorotoluron => CO2 + (CH3)2NH + 3-chloro-4-methylaniline (rxn58990)
- H2O + H+ + Dosanex => CO2 + (CH3)2NH + 3-chloro-4-methoxyaniline (rxn59911)
- H2O + H+ + Isoproturon => CO2 + (CH3)2NH + 4-(propan-2-yl)aniline (rxn59919)
- H2O + H+ + Diuron => CO2 + (CH3)2NH + 3,4-Dichloroaniline (rxn60061)
- H2O + H+ + Monuron => CO2 + (CH3)2NH + 4-Chloroaniline (rxn60683)
Consumed in:
- H2O + (CH3)2NH + Electron-transferring flavoprotein <=> Formaldehyde + Methanamine + Reduced electron-transferring flavoprotein (rxn06020, EC 1.5.8.1)
- (CH3)2NH + CoM <=> Methyl CoM + monomethylamine (rxn10496)
- (CH3)2NH + CoM <=> Methanamine + Methyl CoM (rxn16845, EC 2.1.1.249)
- H2O + (CH3)2NH + ETF-Oxidized <=> Formaldehyde + Methanamine + ETF-Reduced (rxn17252, EC 1.5.8.1)
- NADPH + O2 + H+ + (CH3)2NH => H2O + NADP + Formaldehyde + Methanamine (rxn23235, EC 1.14.13.-, 1.14.13.238)
- H+ + (CH3)2NH + MtbC-Proteins <=> Methanamine + Methylated-MtbC-Proteins (rxn24610, EC 2.1.1.249)
- H2O + (CH3)2NH + Oxidized-Flavoproteins <=> Formaldehyde + 2 H+ + Methanamine + Reduced electron-transferring flavoprotein (rxn33159, EC 1.5.8.1)
- H+ + (CH3)2NH + Corrinoid <=> Methanamine + Methylcorrinoid (rxn39969)
- H+ + (CH3)2NH + MtbC-Proteins <=> Methanamine (rxn43513, EC 2.1.1.249)
- H2O + H+ + (CH3)2NH + oxidized [electron-transfer flavoprotein] <=> Formaldehyde + Methanamine + Reduced electron-transferring flavoprotein (rxn48604)
- H+ + (CH3)2NH + Co(I)-[dimethylamine-specific corrinoid protein] <=> Methanamine + methyl-Co(III)-[dimethylamine-specific corrinoid protein] (rxn51336)